A KEGG ortholog group

Name of this ortholog: metallothionein
KEGG ortholog K21609
Symbol: mymT

Genes in model organisms
* Mycobacterium tuberculosis H37Rv: mymT
